# STAT3 (signal transducer and activator of transcription 3)

Organism: Homo sapiens
Source: HTRIdb
Content: experimentally verified transcription factor binding to human genes, grouped by technique and paper

Chromatin Immunoprecipitation, PMID 18684932 (1):
CRP

Chromatin Immunoprecipitation, PMID 20236940 (1):
- VEGFA (vascular endothelial growth factor A)

Chromatin Immunoprecipitation, PMID 20830236 (1):
- CTNNB1 (catenin beta 1)

Chromatin Immunoprecipitation, PMID 21546410 (1):
ESR1

DNA Affinity Precipitation Assay, PMID 15451439 (1):
EIF6

Electrophoretic Mobility Shift Assay, PMID 16397018 (1):
BIRC5

Electrophoretic Mobility Shift Assay, PMID 16887796 (1):
- NOS3 (nitric oxide synthase 3)

Electrophoretic Mobility Shift Assay, PMID 18505768 (1):
KLF11

Electrophoretic Mobility Shift Assay, PMID 19088198 (1):
CD274

Electrophoretic Mobility Shift Assay, PMID 8668165 (1):
- LBP (lipopolysaccharide binding protein)
